MNXR111021: S-prenyl-L-cysteine:oxygen oxidoreductase

Reaction: polyprenal + H2O2 + L-cysteine = O2 + S-polyprenyl-L-cysteine + H2O
Mass and charge balanced.
Compounds:
- polyprenal (MNXM148467; chebi:137934), C10H16O, charge 0, SMILES CC(C)=CCC/C(C)=C/C=O
- H2O2 (MNXM732620; chebi:16240), H2O2, charge 0, SMILES [H]OO[H]
- L-cysteine (MNXM738068; chebi:35235), C3H7NO2S, charge 0, SMILES [NH3+][C@@H](CS)C(=O)[O-]
- O2 (MNXM735438; chebi:15379), O2, charge 0, SMILES O=O
- S-polyprenyl-L-cysteine (MNXM740166; chebi:13796), C13H23NO2S, charge 0, SMILES CC(C)=CCC/C(C)=C/CSC[C@H](N)C(=O)O
- H2O (WATER; mnx:WATER), H2O, charge 0, SMILES [H]O[H]
EC numbers: 1.8.3.5 (prenylcysteine oxidase)

The same reaction in each source database:
- KEGG R07360 (S-prenyl-L-cysteine:oxygen oxidoreductase): Prenyl-L-cysteine + Oxygen + H2O <=> Prenal + L-Cysteine + Hydrogen peroxide
